# PRMT5, protein arginine methyltransferase 5 (Homo sapiens)

Lipid-related gene in the LIPID MAPS Proteome Database (LMP006274). Gene ID 10419. UniProt O14744, B4DV00.

Synonyms: HRMT1L5; IBP72; JBP1; SKB1; SKB1Hs
Map Location: 14q11.2
EC Number: 2.1.1.-
Catalytic Activity: S-adenosyl-L-methionine + arginine-[histone] = S-adenosyl-L-homocysteine + N(omega)-methyl-arginine-[histone].
Enzyme Regulation: Activity is increased by EGF, HGF, FGF1 or FGF2 treatments, and slightly decreased by NGF treatment.
Function: Arginine methyltransferase that can both catalyze the formation of omega-N monomethylarginine (MMA) and symmetrical dimethylarginine (sDMA), with a preference for the formation of MMA. Specifically mediates the symmetrical dimethylation of arginine residues in the small nuclear ribonucleoproteins Sm D1 (SNRPD1) and Sm D3 (SNRPD3); such methylation being required for the assembly and biogenesis of snRNP core particles. Methylates SUPT5H. Mono- and dimethylates arginine residues of myelin basic protein (MBP) in vitro. Plays a role in the assembly of snRNP core particles. May play a role in cytokine-activated transduction pathways. Negatively regulates cyclin E1 promoter activity and cellular proliferation. May regulate the SUPT5H transcriptional elongation properties. May be part of a pathway that is connected to a chloride current, possibly through cytoskeletal rearrangement. Methylates histone H2A and H4 'Arg-3' during germ cell development. Methylates histone H3 'Arg-8', which may repress transcription. Methylates the Piwi proteins (PIWIL1, PIWIL2 and PIWIL4), methylation of Piwi proteins being required for the interaction with Tudor domain-containing proteins and subsequent localization to the meiotic nuage. Methylates RPS10. Attenuates EGF signaling through the MAPK1/MAPK3 pathway acting at 2 levels. First, monomethylates EGFR; this enhances EGFR 'Tyr-1197' phosphorylation and PTPN6 recruitment, eventually leading to reduced SOS1 phosphorylation. Second, methylates RAF1 and probably BRAF, hence destabilizing these 2 signaling proteins and reducing their catalytic activity. Required for induction of E-selectin and VCAM-1, on the endothelial cells surface at sites of inflammation. Methylates HOXA9. Methylates and regulates SRGAP2 which is involved in cell migration and differentiation. Acts as a transcriptional corepressor in CRY1-mediated repression of the core circadian component PER1 by regulating the H4R3 dimethylation at the PER1 promoter. {ECO
Similarity: Belongs to the class I-like SAM-binding methyltransferase superfamily. Protein arginine N- methyltransferase family.
Similarity: Contains 1 SAM-dependent MTase PRMT-type domain.
Subcellular Location: Cytoplasm. Nucleus.
Subunit: Forms, at least, homodimers and homotetramers. Interacts with PRDM1 (By similarity). Component of the methylosome, a 20S complex containing at least CLNS1A/pICln, PRMT5/SKB1 and WDR77/MEP50. Interacts with EGFR; methylates EGFR and stimulates EGFR-mediated ERK activation. Interacts with HOXA9. Interacts with SRGAP2. Found in a complex with COPRS, RUNX1 AND CBFB. Interacts with CHTOP; the interaction symmetrically methylates CHTOP, but seems to require the presence of PRMT1 (By similarity). Interacts with EPB41L3; this modulates methylation of target proteins. Component of a high molecular weight E2F-pocket protein complex, CERC (cyclin E1 repressor complex). Associates with SWI/SNF remodeling complexes containing SMARCA2 and SMARCA4. Interacts with JAK2, SSTR1, SUPT5H, BRAF and with active RAF1. Interacts with LSM11, PRMT7 and SNRPD3. Interacts with COPRS; promoting its recruitment on histone H4. Interacts with CLNS1A/pICln. Identified in a complex with CLNS1A/pICln and Sm proteins. Interacts with RPS10. Interacts with WDR77. Interacts with IWS1. Interacts with CRY1. {ECO
Tissue Specificity: Ubiquitous.
KEGG pathways: RNA transport
Reactome pathways: RMTs methylate histone arginines; snRNP Assembly
GO function: chromatin binding (IEA); core promoter sequence-specific DNA binding (ISS); histone-arginine N-methyltransferase activity (IBA); methyltransferase activity (IDA); protein-arginine omega-N symmetric methyltransferase activity (IMP); ribonucleoprotein complex binding (IPI); transcription corepressor activity (ISS)
GO process: cell proliferation (TAS); circadian regulation of gene expression (ISS); endothelial cell activation (IMP); gene expression (TAS); histone H4-R3 methylation (ISS); ncRNA metabolic process (TAS); negative regulation of transcription from RNA polymerase II promoter (IEA); peptidyl-arginine methylation (IMP); peptidyl-arginine methylation, to symmetrical-dimethyl arginine (IMP); peptidyl-arginine N-methylation (IDA); regulation of mitosis (TAS); regulation of transcription, DNA-templated (IBA); RNA metabolic process (TAS); spliceosomal snRNP assembly (IMP); transcription, DNA-templated (IEA)
GO component: cytoplasm (IDA); cytosol (IDA); methylosome (IDA); nucleus (NAS)
Domains: Protein arginine N-methyltransferase; Protein arginine N-methyltransferase PRMT5; S-adenosyl-L-methionine-dependent methyltransferase